# Parasorbic acid
KEGG compound C08502

Properties:
* Formula: C6H8O2
* Exact mass: 112.0524
* Mol weight: 112.13

Cross-references:
* CAS: 10048-32-5
* PubChem: 10695
* ChEBI: 7926
* KNApSAcK: C00000303
* J-GLOBAL: J51.180C
